Phenylglucosinolate biosynthesis: steps and enzymes across species

Class: Secondary metabolite biosynthesis. Curated in 1 organisms.

Members:
- Phenylalanine N-monooxygenase (EC 1.14.14.40), 1 protein: L-phenylalanine + 2 reduced [NADPH--hemoprotein reductase] + 2 O2 = (E)-phenylacetaldehyde oxime + 2 oxidized [NADPH--hemoprotein reductase] + CO2 + 3 H2O + 2 H(+)
